A compound

Properties:
  Formula: C6H13O9P
  Exact mass: 260.0297
  Mol weight: 260.1358

The compound described above: myo-Inositol 5-phosphate
KEGG compound C06155
Also called: 1D-myo-Inositol 5-phosphate

Cross-references:
  PubChem: 8411
  ChEBI: 37493
  NIKKAJI: J872.826G
